Transcription factor: HOXA1 (homeobox A1)
Species: Homo sapiens
Database: OmniPath curated transcription factor targets

Targets, with the resources that list them (7):
- MYC (MYC proto-oncogene, bHLH transcription factor): CollecTRI, DoRothEA, TRRUST; PMID 15665309
- EPAS1 (endothelial PAS domain protein 1): CollecTRI, DoRothEA, TRRUST; PMID 17213808
- LYL1 (LYL1 basic helix-loop-helix family member): CollecTRI, DoRothEA, TRRUST; PMID 19608273
- PCNA (proliferating cell nuclear antigen): CollecTRI, DoRothEA, TRRUST; PMID 17213808
- CCND1 (cyclin D1): CollecTRI, DoRothEA, GOA, TRRUST; PMID 15665309
- BCL2 (BCL2 apoptosis regulator): CollecTRI, DoRothEA, TRRUST; PMID 12482855, 15665309
- IER3 (immediate early response 3): CollecTRI, DoRothEA, TRRUST; PMID 17213808
